MNXR107864: ATP:tropomyosin O-phosphotransferase

Reaction: H(+) (MNXM1) + ATP (MNXM3) + Tropomyosin (MNXM96239) = ADP (MNXM40333) + O-Phosphotropomyosin (MNXM93721)
Mass and charge balanced.
Compounds:
- H(+) (MNXM1; mnx:PROTON), H, charge 1, SMILES [H+]
- ATP (MNXM3; chebi:30616), C10H12N5O13P3, charge -4, SMILES NC1=NC=NC2=C1N=CN2[C@@H]1O[C@H](COP(=O)([O-])OP(=O)([O-])OP(=O)([O-])[O-])[C@@H](O)[C@H]1O
- Tropomyosin (MNXM96239; keggC:C00839), C4H6N2O3*2, charge 0, SMILES [*]NC(=O)[C@H](CO)NC([*])=O
- ADP (MNXM40333; chebi:456216), C10H12N5O10P2, charge -3, SMILES NC1=NC=NC2=C1N=CN2[C@@H]1O[C@H](COP(=O)([O-])OP(=O)([O-])[O-])[C@@H](O)[C@H]1O
- O-Phosphotropomyosin (MNXM93721; keggC:C03016), C4H7N2O6P*2, charge 0, SMILES [*]NC(=O)[C@H](COP(=O)(O)O)NC([*])=O
EC numbers: 2.7.11.28 (tropomyosin kinase)

The same reaction in each source database:
- KEGG R02980 (ATP:tropomyosin O-phosphotransferase): ATP + Tropomyosin <=> ADP + O-Phosphotropomyosin
- ModelSEED rxn06290 (ATP:tropomyosin O-phosphotransferase; R02980): ATP + Tropomyosin = ADP + H+ + O-Phosphotropomyosin
